MNXR182892: phosphatidylethanolamine 2-acylhydrolase

Reaction: phosphatidylethanolamine + H2O = L-2-Lysophosphatidylethanolamine + Fatty acid
Not balanced or not checked.
Compounds:
- phosphatidylethanolamine (MNXM115; chebi:16038), C7H12NO8P*2, charge 0, SMILES [*]C(=O)OCC(COP(=O)(O)OCCN)OC([*])=O
- H2O (WATER; mnx:WATER), H2O, charge 0, SMILES [H]O[H]
- L-2-Lysophosphatidylethanolamine (MNXM728376; seedM:cpd12547), C6H13NO7P*, charge 0, SMILES [*]C(=O)OC[C@@H](O)COP(=O)([O-])OCC[NH3+]
- Fatty acid (MNXM739622; seedM:cpd19000), CHO2*, charge 0, SMILES [*]C(=O)O[H]

The same reaction in each source database:
- ModelSEED rxn39320 (phosphatidylethanolamine 2-acylhydrolase): H2O + Phosphatidylethanolamine = H+ + L-2-Lysophosphatidylethanolamine + Fatty acid
